Reaction class: C1x-C8x:*-*:C1z+C2y-C8y+C8y; C1x-C8x:*-*:C1z+C5x-C8y+C8y; C1y-C8y:*-*:C1z+C5x+C8y-C8y+C8y+C8y; C1z-C8y:O1a-*:C1x+C1x+C1y-C8x+C8x+C8y; C5x-C8y:*-*:C1x+C8y+O5x-C8x+C8y+O1a; C5x-C8y:*-*:C1y+C2x+O5x-C8y+C8x+O1a; C8x-C5x:*-O5x:C8y+C8y-C8y+C8y; C8y-C5x:*-*:C8y+C8y+O1a-C8y+C8y+O5x
KEGG reaction class RC02515 (atom-type changes at the reaction centre, the different atoms and the matched atoms)

[Substrate-product pairs]
Dehydrorabelomycin / 2,3-Dehydro-UWM6

[Reactions]
2,3-Dehydro-UWM6 <=> Dehydrorabelomycin (R09343)

[Pathways]
Biosynthesis of type II polyketide products (rn01057)

[Orthologs]
bifunctional hydroxylase/dehydrase (K15928)
